A compound

Properties:
Formula: C7H6O4
Exact mass: 154.0266
Mol weight: 154.12

Reactions:
this compound <=> Hydroquinone + CO2 (R02489, EC 4.1.1.62)
3-Hydroxybenzoate + Oxygen + NADH + H+ <=> this compound + NAD+ + H2O (R02589, EC 1.14.13.24)
Gentisate aldehyde + NAD+ + H2O <=> this compound + NADH + H+ (R02655, EC 1.2.1.29)
this compound + Oxygen <=> Maleylpyruvate (R02656, EC 1.13.11.4)
this compound + Hydrogen peroxide <=> Gentisate aldehyde + Oxygen + H2O (R02657, EC 1.2.3.1)
5-Sulfosalicylate + Oxygen <=> this compound + Sulfate (R07686)
Salicylate + NADH + Oxygen + H+ <=> this compound + NAD+ + H2O (R07709, EC 1.14.13.172)
Salicylate + NADPH + Oxygen + H+ <=> this compound + NADP+ + H2O (R07710, EC 1.14.13.172)

Pathways:
Tyrosine metabolism (map00350)
Benzoate degradation (map00362)
Naphthalene degradation (map00626)
Metabolic pathways (map01100)
Microbial metabolism in diverse environments (map01120)

Modules:
Salicylate degradation, salicylate => this compound (M00638)

This compound is 2,5-Dihydroxybenzoate.
KEGG compound C00628
Also called: 2,5-Dihydroxybenzoic acid; Gentisic acid; Hydroquinonecarboxylic acid; Gentisate

Cross-references:
CAS: 490-79-9
PubChem: 3901
ChEBI: 17189
KNApSAcK: C00002648
PDB-CCD: GTQ[PDBj]
J-GLOBAL: J6.046A
